Curated chemical-gene interactions, Comparative Toxicogenomics Database
Organism: Canis lupus familiaris

The compound results in increased expression of mRNA:
- ABCA8, ABCA9, ABCC5, ACACA, ACAD9, ACIN1, ACKR2, ACSBG1, ACSL1, ACTN3, ACVR2A, ADHFE1, ADIPOQ, AGBL4, AGFG2, AHCYL1, AHCYL2, AIFM1, AKAP8, ALAS1, ALCAM, ALDH7A1, ALKBH2, ALS2, AMMECR1, ANGPT4, ANKRD50, ANKRD66, ANTXR2, AOC2, AP1G1, AP3M2, APBB2, APEX2, APLP2, APMAP, AQR, ARFGEF2, ARMH4, ARNT, ARRB1, ASH2L, BCL2L2, BMP4, BSDC1, BSPRY, BTBD7, BTG1, BUB1B, C20H19ORF44, C26H12ORF43, C5AR2, C7, CANX, CARMIL1, CATSPER3, CCDC141, CCDC189, CD109, CD36, CD3G, CD55, CDKN1C, CDPF1, CELF2, CEP68, CFAP53, CHKA, CHRDL1, CIART, CIDEA, CIDEC, CILK1, CIPC, CITED1, CLDN1, CLSPN, COLEC12, COX19, CPEB4, CPXM1, CRYBG3, CSNK1G1, CTCF, CTNS, CTR9, CXCL12, CYB5D1, CYGB, CYP27A1, CYP2U1, DAZAP2, DCX, DDIT4L, DDRGK1, DEF6, DENND2A, DENND5A, DHDH, DHRS9, DKK2, DLA-DOB, DLST, DMXL2, DNAAF8, DNAJB13, DNAJC13, DNAL4, DOCK9, DSTYK, DUSP6, DYNC2H1, DYNLT2, DYNLT4, EBF1, ECHDC2, EEF2K, EFEMP1, EIF2B5, EIF5B, ELK4, EMC9, EML1, ENPP5, EPB42, EPHX2, ERAP1, ERLIN2, EXTL3, F11R, FABP4, FABP5, FAM107A, FAM180A, FAM214A, FAM228B, FAM229A, FAM234B, FAM98A, FAXDC2, FBH1, FBLL1, FBXO21, FBXW2, FDFT1, FFAR3, FGD6, FGL1, FKBP5, FRMD3 (PMID 38866337)
- FRYL, GAPVD1, GAR1, GDA, GEMIN5, GGA2, GLB1L, GLCE, GLS2, GLUL, GNG3, GNMT, GOLGA2, GOLIM4, GPD1L, GPNMB, GPR137B, GPR20, GSS, GSTT2B, GTF3C4, GYPC, H1-5, H2AC11, H2AC25, HCAR1, HCAR2, HCN3, HEATR1, HECTD1, HIF3A, HLF, HMG20A, HMGA2, HMGB3, HMGCS1, HNF4A, HNRNPA2B1, HNRNPA3, HNRNPH2, HOXA1, HOXA2, HOXA3, HOXA9, HOXD8, HPS5, HRCT1, HSD17B4, HSD17B7, HSP90AA1, HSPA8, HSPA9, HTATSF1, HVCN1, ID1, ID4, IDH1, IFT122, IGFBP3, IKZF2, IL18R1, IL1R1, IL1RL1, INSIG1, JAK1, KAZALD1, KCTD1, KCTD13, KCTD7, KDM5A, KHK, KIAA1109, KIAA2026, KIDINS220, KLF3, KLHL12, KPNA6, KRT16, LACTB, LAMC2, LATS2, LBH, LCN8, LENG9, LGALS12, LGR4, LHFPL6, LMO2, LONRF3, LPIN1, LRBA, LRIG3, LRP6, LRRN4CL, LST1, MAN1A1, MAOA, MAP10, MAP2K6, MAP3K5, MAP4K4, MARF1, MAT2A, MC1R, MCL1, MCUR1, MDH2, MED13, MEIS1, MERTK, METTL7A, MFAP1, MOB3B, MON2, MRM3, MT1E, MTARC1, MTARC2, MTURN, MYBPH, MYL5, NADK, NCL, NCOR1, NDRG2, NDUFAF8, NEK9, NFATC2IP, NFIA, NIM1K, NIN, NIPAL3, NKX3-2, NOLC1, NONO, NPAT, NPNT, NQO1, NR4A2, NRP1, NT5C1B, NTRK2, NUP93, NVL, NXPH2, OCRL, OGA, OGFOD2, OLFML1, OSR1 (PMID 38866337)
- PANK2, PARD3, PARP2, PCDH20, PCK1, PDCD7, PDGFRA, PDK4, PEG3, PELI1, PFKFB2, PHKA1, PIAS1, PIF1, PIK3IP1, PIK3R1, PIKFYVE, PIP4K2C, PKD2, PKDREJ, PLAA, PLD4, PLIN1, PLSCR4, PMEL, PNMA8A, POC1B, POLA1, POLR1B, POLR2L, POLR3B, PPARG, PPFIA1, PPFIBP2, PPM1B, PPM1D, PPM1J, PPP2R1B, PPP2R5A, PPP4R3A, PPTC7, PRELID3A, PRKCZ, PRKDC, PRLR, PRR14L, PRUNE1, PTPN13, PXMP4, PYGL, QRFP, RABEP1, RABGAP1, RALGAPA1, RALGAPB, RAPGEF3, RAPGEF5, RASSF2, RBM6, RBPJL, RERG, RETREG3, REV3L, RHOBTB1, RHOU, RILPL2, RIMOC1, RMND5A, RNASEL, RNASET2, RNF169, RORB, RSPO1, RTF1, RUFY1, RUNDC1, S100A10, SAP30L, SBF2, SCD, SCUBE2, SDHA, SEMA6D, SENP1, SEPHS1, SEPTIN11, SERTAD3, SESN1, SETD2, SGK1, SH2D4A, SH3D19, SLC22A3, SLC23A2, SLC25A34, SLC25A47, SLC27A6, SLC40A1, SLC44A1, SMCHD1, SMG8, SMIM2, SNRK, SOCS2, SP1, SPAAR, SPACA9, SPG11, SPINT3, SPRY2, SPRYD4, SRSF5, SSH2, STAT2, STRBP, SULF2, SULT1A1, SUMF1, SYCE2, SYNE4, TACC3, TAF1, TAF4B, TAOK1, TBC1D20, TBC1D22B, TBC1D8, TBX5, TCEAL4, TCP11, TCTN1, TCTN3, TERF2, TFDP2, TGFBR2, TGFBR3, THADA, THAP11, THRAP3, TMEM182, TMEM200B, TMEM210, TMEM30B, TMEM35A, TMEM42, TMEM97, TMTC1, TNFRSF21, TOGARAM1, TOP2A (PMID 38866337)
- TPR, TRARG1, TRIM63, TROAP, TRPC2, TSC22D1, TSC22D3, TSHZ2, TTC21A, TTC9C, TTLL5, TUT4, TXNIP, UBR1, USP13, USP24, USP25, USP34, USP39, USP4, UTP20, UTRN, VPS13B, VRK3, VWA5A, WDFY1, WDR11, WDR20, WDR82, XDH, XRCC3, YPEL4, ZAR1L, ZC3H11A, ZC3H6, ZCCHC12, ZDHHC15, ZDHHC3, ZFAND5, ZKSCAN2, ZKSCAN8, ZNF207, ZNF445, ZNF556, ZNF622, ZSCAN22 (PMID 38866337)

The compound results in decreased expression of mRNA:
- AADAT, ABCB4, ACP3, ADA, ADGRG4, ADGRG6, AIF1L, AK1, AK5, AKIRIN1, ALDH18A1, ALDH1L2, AOPEP, AP3S2, APOB, ARHGDIB, ARHGDIG, ASB9, ASNS, BATF3, BCAT1, BLID, BMPR1B, BNIP3, BVES, C10H12ORF75, C13H8ORF82, C1QTNF2, C1QTNF3, C28H10ORF90, C30H15ORF48, CA12, CA9, CALU, CAV1, CCDC170, CCL2, CCL4, CCL8, CCR4, CD40, CD72, CD74, CDC42EP3, CDK8, CDYL, CENPS, CEP89, CGREF1, CHN1, CLCC1, CLMP, CMA1, CNIH1, CNN1, CPM, CPQ, CRABP2, CRB3, CSF2, CTHRC1, CXCL8, CYP2J2, CYSRT1, DBNDD2, DCLK1, DCPS, DDAH1, DHRS2, DIO1, DKK1, DNAJB5, DNAJC17, DSE, DSEL, DUSP13, DUSP14, EDN1, EDNRA, EGLN3, ELOB, ELOVL7, EMP1, ENO1, ENO3, ENTPD3, EREG, ERO1A, F13A1, F2RL1, F3, FAH, FAM13C, FAM72A, FANK1, FBXW12, FHOD3, FICD, FKBP11, FXYD4, FZD6, GADD45B, GAP43, GARS1, GCNT1, GCNT4, GLS, GMPR, GNG2, GNG8, GNGT1, GPR85, GREM1, GSAP, H2AC15, HACD1, HACD2, HAUS8, HDHD3, HEPHL1, HILPDA, HOMEZ, IDH2, IFNAR2, IFT70B, IL10RB, IL11, IL13RA1, IL37, INHBA, INO80C, INTS6L, IRAK2, ISG15, ITGB1BP2, IZUMO4, JAZF1, KCNE4, KCNIP1, KCNJ15, KCNK16, KDELR2, KIAA0895, KLF1, KLK14, KNCN, KRT7, LCNL1, LCP1, LEP (PMID 38866337)
- LEPR, LIN7A, LRIT3, LRP12, LRRC59, LYVE1, MAPK13, MBOAT2, ME3, METTL1, MGRH, MIF, MINAR2, MIR29C-1, MLLT11, MMP13, MPEG1, MPLKIP, MX2, MYL6B, MYOM1, NAA10, NANS, NAT9, NDUFV3, NEK2, NGF, NIPAL2, NMB, NMS, NOX4, NPB, NPTX2, NREP, NSDHL, NWD1, OOEP, OR4D9D, OR4S7, OR5AN1, OR5AN5P, OR6AE1, PAK1, PARP15, PCSK1, PDLIM5, PFDN2, PFN4, PGAM1, PGK1, PGR, PJA1, PKP2, PLAGL1, PLEKHA2, PLOD2, PMAIP1, PNCK, POSTN, PPP1R14A, PPP1R1A, PPP1R3B, PRKAG2, PRPSAP2, PRSS23, PSAT1, PTGS2, PTHLH, QPCT, RAB6A, RAI14, RALGPS2, RAP2C, RASSF4, RBM11, RBP4, RCN1, REPS2, RHOQ, RIBC2, RND1, RND3, RNF144B, RRAD, RRAS2, RSPO3, SEC16B, SEMA3C, SEMA3D, SERPINE2, SERPINF1, SERPINI1, SFRP4, SHC2, SIX4, SLC16A12, SLC38A1, SLMAP, SMAGP, SMIM1, SPATA20, SPATS2L, SQOR, SSR3, ST6GALNAC5, STARD10, STON1, STRADA, STRIT1, STX11, STXBP6, SYTL2, TCEA3, TCEAL3, TDRP, TEX28, THEM5, THOC3, TMC7, TMCO2, TMEM138, TMEM45A, TMEM65, TMEM69, TMSB10, TNFAIP8L3, TPI1, TPM2, TPM4, TSNAXIP1, TUFT1, UBE2C, UBE2E2, UPP1, USP18, UST, VAMP5, VAMP8, VDAC2, VXN, WASHC2C, WDR1, WDR5, YIF1A, YIF1B, ZC3H12C, ZCCHC9, ZNF81 (PMID 38866337)

Effects on cell and tissue processes:
- the compound results in increased apoptotic process, in Madin Darby Canine Kidney Cells (PMID 21770746)
- Calcium affects the reaction [the compound results in increased apoptotic process], in Madin Darby Canine Kidney Cells (PMID 21770746)
- the compound results in decreased cell population proliferation, in Madin Darby Canine Kidney Cells (PMID 21770746)
- Calcium affects the reaction [the compound results in decreased cell population proliferation], in Madin Darby Canine Kidney Cells (PMID 21770746)
- the compound results in increased lipid droplet formation, in Adipose Tissue, Stem Cells, Cells, Cultured (PMID 38866337)
- the compound affects manganese ion transport, in Madin Darby Canine Kidney Cells (PMID 21770746)
- 1-(2-(3-(4-methoxyphenyl)propoxy)-4-methoxyphenylethyl)-1H-imidazole inhibits the reaction [the compound affects regulation of cytosolic calcium ion concentration], in Madin Darby Canine Kidney Cells (PMID 21770746)
- 1-(6-((3-methoxyestra-1,3,5(10)-trien-17-yl)amino)hexyl)-1H-pyrrole-2,5-dione inhibits the reaction [the compound affects regulation of cytosolic calcium ion concentration], in Madin Darby Canine Kidney Cells (PMID 21770746)
- 2,5-di-tert-butylhydroquinone inhibits the reaction [the compound affects regulation of cytosolic calcium ion concentration], in Madin Darby Canine Kidney Cells (PMID 21770746)
- aristolochic acid I inhibits the reaction [the compound affects regulation of cytosolic calcium ion concentration], in Madin Darby Canine Kidney Cells (PMID 21770746)
- bisindolylmaleimide I inhibits the reaction [the compound affects regulation of cytosolic calcium ion concentration], in Madin Darby Canine Kidney Cells (PMID 21770746)
- the compound affects regulation of cytosolic calcium ion concentration, in Madin Darby Canine Kidney Cells (PMID 21770746)
- the compound inhibits the reaction [2,5-di-tert-butylhydroquinone affects regulation of cytosolic calcium ion concentration], in Madin Darby Canine Kidney Cells (PMID 21770746)
- the compound inhibits the reaction [Carbonyl Cyanide m-Chlorophenyl Hydrazone affects regulation of cytosolic calcium ion concentration], in Madin Darby Canine Kidney Cells (PMID 21770746)
- the compound inhibits the reaction [Thapsigargin affects regulation of cytosolic calcium ion concentration], in Madin Darby Canine Kidney Cells (PMID 21770746)
- Carbonyl Cyanide m-Chlorophenyl Hydrazone inhibits the reaction [the compound affects regulation of cytosolic calcium ion concentration], in Madin Darby Canine Kidney Cells (PMID 21770746)
- Nifedipine inhibits the reaction [the compound affects regulation of cytosolic calcium ion concentration], in Madin Darby Canine Kidney Cells (PMID 21770746)
- Thapsigargin inhibits the reaction [the compound affects regulation of cytosolic calcium ion concentration], in Madin Darby Canine Kidney Cells (PMID 21770746)

Compound: bisphenol A (MeSH C006780)
